Organism: Escherichia coli
Category: Protein

Description:
The nucleotide and deoxyribonucleotide operon is a polycistronic operon consisting of the genes DeoC, DeoA, DeoB and DeoD. This operon's transcription is activated by Fis DNA-binding transcriptional dual regulator binding to a -102 bp site off the promoter. This operon can also be activated by having CRP-cAMP DNA-binding transcriptional dual regulator binding either to -93.5 or -40.5. The repression of the operon's transcription can be controlled by multiple sites upsteam the promoter: - DeoR (DeoR DNA-binding transcriptional repressor) -887, -309, -8 for promoter deop2 and -609, -8, and 269 for promoter deop1 - CRP-cAMP DNA-binding transcriptional dual regulator binding at -93.5 for promoter deop2 - CytR (CytR DNA-binding transcriptional repressor) -87.5, -70.5, -61 for promoter deop2 -ModE-MoO42- DNA-binding transcriptional dual regulator -35 for promoter deop2

Steps:
1. Nucleoside permease nupG (nupG) => Nucleoside permease nupG (nupG) (the change is not specified)

Proteins:
Nucleoside permease nupG (nupG, P0AFF4)

Pathway: Operon: Nucleotide and Deoxyribonucleotide Catabolism Inactivation II (SMP0002285, PW002353)